MNXR132375: glycerol-3-phosphate oxidase

Reaction: Enzyme-FAD + sn-glycerol 3-phosphate = Enzyme-FADH2 + dihydroxyacetone phosphate
Not balanced or not checked.
Compounds:
- Enzyme-FAD (MNXM167685; sabiorkM:29490)
- sn-glycerol 3-phosphate (MNXM66; chebi:57597), C3H7O6P, charge -2, SMILES O=P([O-])([O-])OC[C@H](O)CO
- Enzyme-FADH2 (MNXM167687; sabiorkM:29489)
- dihydroxyacetone phosphate (MNXM77; chebi:57642), C3H5O6P, charge -2, SMILES O=C(CO)COP(=O)([O-])[O-]
EC numbers: 1.1.3.21 (glycerol-3-phosphate oxidase)

The same reaction in each source database:
- SABIO-RK 13833: sn-Glycerol 3-phosphate + Enzyme-FAD = Glycerone phosphate + Enzyme-FADH2
